A drug group

## Class
Neuropsychiatric agent

The drug group described above: Dopamine antagonist
KEGG drug group DG01478

## Members
Dopamine D2-receptor antagonist
DG00055  Metoclopramide
D00726  Metoclopramide (JP19/INN)  <JP>
D02213  Metoclopramide hydrochloride (JAN)  <JP>
D05008  Metoclopramide hydrochloride (USP)  <US>
DG00057  Domperidone
D01745  Domperidone (JP19/USAN/INN)  <JP>
D07868  Domperidone maleate
D07101  Bromopride (INN)
DG00058  Alizapride
D07102  Alizapride (INN)
D07563  Alizapride hydrochloride
DG00059  Clebopride
D03534  Clebopride (USAN)
D01742  Clebopride malate (JP19)
D05010  Metopimazine (USAN/INN)
DG00867  Chlorpromazine
D00270  Chlorpromazine (USP/INN)
D00789  Chlorpromazine hydrochloride (JP19/USP)  <JP/US>
D03274  Chlorpromazine hibenzate (JAN)
D04034  Chlorpromazine phenolphthalinate (JAN)  <JP>
D09819  Chlorpromazine tannate (JAN)
DG00868  Levomepromazine
D00403  Methotrimeprazine (USP); Levomepromazine (USAN/INN)
D01520  Levomepromazine hydrochloride (JAN/USAN)
D02248  Levomepromazine maleate (JP19/USAN)  <JP>
DG00869  Promazine
D08430  Promazine (INN)
D00797  Promazine hydrochloride (USP)
DG00871  Triflupromazine
D00390  Triflupromazine (USP/INN)
D00800  Triflupromazine hydrochloride (JAN/USP)
DG00874  Fluphenazine
D07977  Fluphenazine (INN)
D00791  Fluphenazine hydrochloride (JAN/USP)  <US>
D00792  Fluphenazine enanthate (JP19/USP)
D00793  Fluphenazine decanoate (JAN/USP)  <JP/US>
D02163  Fluphenazine maleate (JAN)  <JP>
DG00875  Perphenazine
D00503  Perphenazine (JP19/USP/INN)  <JP/US>
D02037  Perphenazine maleate (JP19)  <JP>
D04038  Perphenazine fendizoate (JAN)  <JP>
D04965  Perphenazine hydrochloride  <JP>
D08341  Perphenazine decanoate
D08342  Perphenazine enantate
DG00876  Prochlorperazine
D00493  Prochlorperazine (JAN/USP/INN)  <US>
D00479  Prochlorperazine maleate (JP19/USP)  <JP/US>
D02022  Prochlorperazine mesilate (JAN)  <JP>
D02609  Prochlorperazine edisylate (USP)  <US>
DG00877  Trifluoperazine
D08636  Trifluoperazine (INN)
D00799  Trifluoperazine hydrochloride (JAN/USP)  <US>
D01448  Trifluoperazine maleate (JAN)
DG00879  Thioproperazine
D08585  Thioproperazine (INN)
D01447  Thioproperazine mesilate (JAN)
D01485  Propericiazine (JAN)  <JP>
DG00882  Thioridazine
D00373  Thioridazine (USP/INN)
D00798  Thioridazine hydrochloride (JP19/USP)  <US>
DG00885  Haloperidol
D00136  Haloperidol (JP19/USP/INN)  <JP/US>
D01898  Haloperidol decanoate (JAN/USP)  <JP/US>
D08035  Haloperidol lactate  <US>
DG00886  Trifluperidol
D02625  Trifluperidol (USAN/INN)
D08637  Trifluperidol hydrochloride
DG00888  Moperone
D02623  Moperone (INN)
D01105  Moperone hydrochloride (JAN)
DG00889  Pipamperone
D02622  Pipamperone (USAN/INN)
D01482  Pipamperone hydrochloride (JAN)  <JP>
DG00890  Bromperidol
D01101  Bromperidol (JAN/USAN/INN)  <JP>
D02626  Bromperidol decanoate (USAN)
D00308  Droperidol (JP19/USP/INN)  <JP/US>
DG00891  Molindone
D08226  Molindone (INN)
D00796  Molindone hydrochloride (USP)  <US>
D00561  Sertindole (USAN/INN)
DG00892  Ziprasidone
D08687  Ziprasidone (INN)
D01939  Ziprasidone hydrochloride (USP); Ziprasidone hydrochloride hydrate (JAN)  <US>
D02100  Ziprasidone mesylate (USAN)  <US>
DG00897  Loxapine
D02340  Loxapine (USAN/INN)  <US>
D00794  Loxapine succinate (USP)  <US>
D08148  Loxapine hydrochloride
DG00899  Quetiapine
D08456  Quetiapine (INN)
D00458  Quetiapine fumarate (JP19/USP)  <JP/US>
DG03100  Asenapine
D11769  Asenapine (INN)  <US>
D02995  Asenapine maleate (JAN/USAN)  <JP/US>
D01226  Sulpiride (JP19/USAN/INN)  <JP>
DG00900  Sultopride
D08549  Sultopride (INN)
D02208  Sultopride hydrochloride (JAN)  <JP>
DG00901  Tiapride
D08590  Tiapride (INN)
D01522  Tiapride hydrochloride (JP19)  <JP>
DG00902  Remoxipride
D02682  Remoxipride (USAN)
D02683  Remoxipride hydrochloride (USAN)
D07312  Levosulpiride (INN)
D00426  Risperidone (JP19/USP/INN)  <JP/US>
DG00905  Mosapramine
D08235  Mosapramine (INN)
D01548  Mosapramine hydrochloride (JAN)  <JP>
D01321  Zotepine (JAN/INN)  <JP>
DG00907  Paliperidone
D05339  Paliperidone (JAN/USP/INN)  <JP/US>
D05340  Paliperidone palmitate (JAN/USAN)  <JP/US>
D02666  Iloperidone (USAN/INN)  <US>
DG01305  Cariprazine
D09997  Cariprazine (USAN/INN)
D09876  Cariprazine hydrochloride (JAN/USAN)  <US>
DG00930  Opipramol
D08297  Opipramol (INN)
D01477  Opipramol hydrochloride (JAN/USAN)
DG01313  Clocapramine
D07718  Clocapramine (INN)
D02371  Clocapramine hydrochloride hydrate (JP19)  <JP>
D01051  Spiperone (JAN/USAN)  <JP>
D01468  Nemonapride (JAN/INN)  <JP>
D02035  Timiperone (JAN)
D02372  Perospirone hydrochloride hydrate (JP19)  <JP>
DG01304  Bifeprunox
D06566  Bifeprunox (USAN/INN)
D06567  Bifeprunox mesylate (USAN)
D02605  Methoxypromazine maleate
D02645  Carvotroline hydrochloride (USAN)
D02670  Mazapertine succinate (USAN)
D02681  Piquindone hydrochloride (USAN)
D02688  Tiospirone hydrochloride (USAN)
D13099  Milsaperidone (USAN)  <US>
Dopamine D4-receptor antagonist
D00283  Clozapine (JAN/USP/INN)  <JP/US>
D02656  Fananserin (USAN/INN)
D05891  Sonepiprazole mesylate (USAN)
Flupentixol
D01044  Flupentixol (INN)
D02236  Flupentixol dihydrochloride (JAN)
D07976  Flupentixol decanoate
D02613  Clopenthixol (USAN)
Chlorprothixene
D00790  Chlorprothixene (JAN/USAN/INN)
D02162  Chlorprothixene hydrochloride (JAN)
D07686  Chlorprothixene acetate
D07687  Chlorprothixene citrate
Tiotixene
D00374  Thiothixene (USP); Tiotixene (JAN)  <US>
D02612  Thiothixene hydrochloride (USP)
Zuclopenthixol
D03556  Zuclopenthixol (INN)
D08691  Zuclopenthixol acetate
D08692  Zuclopenthixol decanoate
D08693  Zuclopenthixol dihydrochloride
Olanzapine
D00454  Olanzapine (JAN/USP/INN)  <JP/US>
D06623  Olanzapine pamoate (USAN)  <US>
D01176  Blonanserin (JP19/INN)  <JP>
D02641  Butaclamol hydrochloride (USAN)
D02676  Oxiperomide (USAN/INN)
D03937  Ecopipam hydrochloride (USAN)
